Pathway: poly-(R)-3-hydroxybutanoate biosynthesis
Organism: Synechocystis sp. (strain ATCC 27184 / PCC 6803 / Kazusa)

Class: Biopolymer metabolism

Member: Acetyl-CoA acetyltransferase, gene phaA (slr1993), UniProt P73825, EC 2.3.1.9
  2 acetyl-CoA = acetoacetyl-CoA + CoA [RHEA:21036]
  Evidence for the pathway: experimental (PMID:11010896)
Member: Acetoacetyl-CoA reductase, gene phaB (slr1994), UniProt P73826, EC 1.1.1.36
  a (3R)-3-hydroxyacyl-CoA + NADP(+) = a 3-oxoacyl-CoA + NADPH + H(+) [RHEA:22256] PMID:26358291
  Function: Catalyzes the reduction of acetoacetyl-CoA to (R)-3-hydroxybutyryl-CoA (PubMed:26358291). When expressed in E.coli with Synechocystis PhaA, PhaC and PhaE confers the ability to synthesize up to 12% (w/w) poly(3-hydroxybutyrate) (PHB) depending on the carbon source (PubMed:11010896).
  Evidence for the pathway: experimental (PMID:11010896)
Member: Poly(3-hydroxyalkanoate) polymerase subunit PhaC, gene phaC (slr1830), UniProt P73390, EC 2.3.1.-
  (3R)-3-hydroxybutanoyl-CoA + [(3R)-hydroxybutanoate](n) = [(3R)-hydroxybutanoate](n+1) + CoA [RHEA:15405] PMID:25629766
  Location: Cytoplasm
  Function: When expressed in E.coli with Synechocystis PhaE and C.necator PhaA and PhaB, confers the ability to synthesize up to 13% (w/w) poly(3-hydroxybutyrate) (PHB) depending on the carbon source; all 4 genes are necessary for PHB production (PubMed:9683655). Cell-free in vitro coexpression with PhaE gives a heterodimer able to polymerize 3-hydroxybutyrate-CoA (PubMed:25629766).
  Evidence for the pathway: curator inference (PMID:9683655)
Member: Poly(3-hydroxyalkanoate) polymerase subunit PhaE, gene phaE (slr1829), UniProt P73389
  Location: Cytoplasm
  Function: When expressed in E.coli with Synechocystis PhaC and C.necator PhaA and PhaB, confers the ability to synthesize up to 13% (w/w) poly(3-hydroxybutyrate) (PHB) depending on the carbon source; all 4 genes are necessary for PHB production (PubMed:9683655). Cell-free in vitro coexpression with PhaE gives a heterodimer able to polymerize 3-hydroxybutyrate-CoA (PubMed:25629766). This subunit has no catalytic activity but enhances the activity of PhaC, the catalytic subunit (By similarity).
  Evidence for the pathway: curator inference (PMID:9683655)
Member: Phasin PhaP, gene phaP (ssl2501), UniProt P73545
  Location: Cellular thylakoid membrane; Peripheral membrane protein; Cytoplasmic side. Cytoplasm
  Function: A phasin, it attaches to the polyhydroxybutyrate (PHB) granule surface regulating the number and size of PHB granules within a cell. It probably also acts as a regulator affecting the biosynthetic activity of PHB synthase in vivo.
  Evidence for the pathway: experimental (PMID:25911471)
